Curated chemical-gene interactions, Comparative Toxicogenomics Database
Organism: Homo sapiens

The compound results in increased expression of protein:
- NFE2L2 (PMID 22019925)

Interactions in context:
- UGT2B7 protein results in increased glucuronidation of the compound (PMID 20200232)

Effects on cell and tissue processes:
- the compound results in increased cellular response to DNA damage stimulus, in Urothelium, Epithelial Cells, Cell Line, Transformed (PMID 23954263)

Compound: 2,2-bis(bromomethyl)-1,3-propanediol (MeSH C060080)
